RHEA:58772: 1-O-hexadecyl-2-(5-oxopentanoyl)-sn-glycero-3-phosphocholine + NADPH + H(+) = 1-O-hexadecyl-2-(5-hydroxypentanoyl)-sn-glycero-3-phosphocholine + NADP(+)

Left side:
- 1-O-hexadecyl-2-(5-oxopentanoyl)-sn-glycero-3-phosphocholine [1-O-hexadecyl-2-(5-oxovaleroyl)-sn-glycero-3-phosphocholine]: CHEBI:142764; formula C29H58NO8P, charge 0; SMILES CCCCCCCCCCCCCCCCOC[C@H](COP(=O)([O-])OCC[N+](C)(C)C)OC(=O)CCCC=O
- NADPH [NADPH(4−)]: CHEBI:57783; formula C21H26N7O17P3, charge -4; SMILES NC(=O)C1=CN([C@@H]2O[C@H](COP(=O)([O-])OP(=O)([O-])OC[C@H]3O[C@@H](n4cnc5c(N)ncnc54)[C@H](OP(=O)([O-])[O-])[C@@H]3O)[C@@H](O)[C@H]2O)C=CC1
- H(+) [hydron]: CHEBI:15378; formula H, charge 1; SMILES [H+]
Right side:
- 1-O-hexadecyl-2-(5-hydroxypentanoyl)-sn-glycero-3-phosphocholine [1-O-hexadecyl-2-(5-hydroxyvaleroyl)-sn-glycero-3-phosphocholine]: CHEBI:142765; formula C29H60NO8P, charge 0; SMILES CCCCCCCCCCCCCCCCOC[C@H](COP(=O)([O-])OCC[N+](C)(C)C)OC(=O)CCCCO
- NADP(+) [NADP(3−)]: CHEBI:58349; formula C21H25N7O17P3, charge -3; SMILES NC(=O)c1ccc[n+]([C@@H]2O[C@H](COP(=O)([O-])OP(=O)([O-])OC[C@H]3O[C@@H](n4cnc5c(N)ncnc54)[C@H](OP(=O)([O-])[O-])[C@@H]3O)[C@@H](O)[C@H]2O)c1
Reaction SMILES (left to right): CCCCCCCCCCCCCCCCOC[C@H](COP(=O)([O-])OCC[N+](C)(C)C)OC(=O)CCCC=O.NC(=O)C1=CN([C@@H]2O[C@H](COP(=O)([O-])OP(=O)([O-])OC[C@H]3O[C@@H](N4C=NC5=C4N=CN=C5N)[C@H](OP(=O)([O-])[O-])[C@@H]3O)[C@@H](O)[C@H]2O)C=CC1.[H+]>>CCCCCCCCCCCCCCCCOC[C@H](COP(=O)([O-])OCC[N+](C)(C)C)OC(=O)CCCCO.NC(=O)C1=CC=C[N+]([C@@H]2O[C@H](COP(=O)([O-])OP(=O)([O-])OC[C@H]3O[C@@H](N4C=NC5=C4N=CN=C5N)[C@H](OP(=O)([O-])[O-])[C@@H]3O)[C@@H](O)[C@H]2O)=C1
Status: approved, chemically balanced.

Literature: PMID:17381426, PMID:15465833
